Relations of Homo sapiens OR4A15 in Comparative Toxicogenomics Database, through Pathway Commons
Pathway Commons computed the links between genes from records about chemicals. Many just mean that two genes share a chemical or a treatment in the cited papers.

OR4A15 is affected by CGP 52608 [PMID 28238834]; benzo[a]pyrene [PMID 27901495].
OR4A15 is in a complex with RORA.